Peroxisomal fatty acid beta-oxidation in Bos taurus (Bovine)

Class: Lipid metabolism

Member: Peroxisomal acyl-coenzyme A oxidase 1, gene ACOX1, UniProt Q3SZP5, EC 1.3.3.6
  a 2,3-saturated acyl-CoA + O2 => a (2E)-enoyl-CoA + H2O2 [RHEA:38959]
  a very-long-chain 2,3-saturated fatty acyl-CoA + O2 => a very-long-chain (2E)-enoyl-CoA + H2O2 [RHEA:78847]
  triacontanoyl-CoA + O2 => (2E)-triacontenoyl-CoA + H2O2 [RHEA:85319]
  octacosanoyl-CoA + O2 => (2E)-octacosenoyl-CoA + H2O2 [RHEA:85323]
  hexacosanoyl-CoA + O2 => (2E)-hexacosenoyl-CoA + H2O2 [RHEA:78631]
  tetracosanoyl-CoA + O2 => (2E)-tetracosenoyl-CoA + H2O2 [RHEA:40319]
  (17Z)-hexacosenoyl-CoA + O2 => (2E,17Z)-hexacosadienoyl-CoA + H2O2 [RHEA:83115]
  (15Z)-tetracosenoyl-CoA + O2 => (2E,15Z)-tetracosadienoyl-CoA + H2O2 [RHEA:83047]
  (6Z,9Z,12Z,15Z,18Z)-tetracosapentaenoyl-CoA + O2 => (2E,6Z,9Z,12Z,15Z,18Z)-tetracosahexaenoyl-CoA + H2O2 [RHEA:39135]
  (6Z,9Z,12Z,15Z,18Z,21Z)-tetracosahexaenoyl-CoA + O2 => (2E,6Z,9Z,12Z,15Z,18Z,21Z)-tetracosaheptaenoyl-CoA + H2O2 [RHEA:39119]
  a long-chain 2,3-saturated fatty acyl-CoA + O2 => a long-chain (2E)-enoyl-CoA + H2O2 [RHEA:78851]
  docosanoyl-CoA + O2 => (2E)-docosenoyl-CoA + H2O2 [RHEA:78571]
  eicosanoyl-CoA + O2 => (2E)-eicosenoyl-CoA + H2O2 [RHEA:78587]
  octadecanoyl-CoA + O2 => (2E)-octadecenoyl-CoA + H2O2 [RHEA:38971]
  hexadecanoyl-CoA + O2 => (2E)-hexadecenoyl-CoA + H2O2 [RHEA:40167]
  tetradecanoyl-CoA + O2 => (2E)-tetradecenoyl-CoA + H2O2 [RHEA:40183]
  (13Z)-docosenoyl-CoA + O2 => (2E,13Z)-docosadienoyl-CoA + H2O2 [RHEA:83059]
  (11Z)-eicosenoyl-CoA + O2 => (2E,11Z)-eicosadienoyl-CoA + H2O2 [RHEA:86155]
  (9Z)-octadecenoyl-CoA + O2 => (2E,9Z)-octadecadienoyl-CoA + H2O2 [RHEA:86167]
  (7Z)-hexadecenoyl-CoA + O2 => (2E,7Z)-hexadecadienoyl-CoA + H2O2 [RHEA:86487]
  (5Z)-tetradecenoyl-CoA + O2 => (2E,5Z)-tetradecadienoyl-CoA + H2O2 [RHEA:86591]
  (11Z)-docosenoyl-CoA(4-) + O2 => (2E,11Z)-docosadienoyl-CoA + H2O2 [RHEA:86107]
  (9Z)-eicosenoyl-CoA + O2 => (2E,9Z)-eicosadienoyl-CoA + H2O2 [RHEA:87099]
  (7Z)-octadecenoyl-CoA + O2 => (2E,7Z)-octadecadienoyl-CoA + H2O2 [RHEA:87103]
  (5Z)-hexadecenoyl-CoA + O2 => (2E,5Z)-hexadecadienoyl-CoA + H2O2 [RHEA:87107]
  (4Z,7Z,10Z,13Z,16Z)-docosapentaenoyl-CoA + O2 => (2E,4Z,7Z,10Z,13Z,16Z)-docosahexaenoyl-CoA + H2O2 [RHEA:84735]
  (4Z,7Z,10Z,13Z,16Z,19Z)-docosahexaenoyl-CoA + O2 => (2E,4Z,7Z,10Z,13Z,16Z,19Z)-docosaheptaenoyl-CoA + H2O2 [RHEA:84211]
  (5Z,8Z,11Z,14Z)-eicosatetraenoyl-CoA + O2 => (2E,5Z,8Z,11Z,14Z)-eicosatetraenoyl-CoA + H2O2 [RHEA:84859]
  (5Z,8Z,11Z,14Z,17Z)-eicosapentaenoyl-CoA + O2 => (2E,5Z,8Z,11Z,14Z,17Z)-eicosahexaenoyl-CoA + H2O2 [RHEA:69643]
  (6Z,9Z,12Z)-octadecatrienoyl-CoA + O2 => (2E,6Z,9Z,12Z)-octadecatetraenoyl-CoA + H2O2 [RHEA:84907]
  (6Z,9Z,12Z,15Z)-octadecatetraenoyl-CoA + O2 => (2E,6Z,9Z,12Z,15Z)-octadecapentaenoyl-CoA + H2O2 [RHEA:84723]
  (4Z,7Z,10Z)-hexadecatrienoyl-CoA + O2 => (2E,4Z,7Z,10Z)-hexadecatetraenoyl-CoA + H2O2 [RHEA:84911]
  (4Z,7Z,10Z,13Z)-hexadecatetraenoyl-CoA + O2 => (2E,4Z,7Z,10Z,13Z)-hexadecapentaenoyl-CoA + H2O2 [RHEA:84727]
  (5Z,8Z,11Z)-tetradecatrienoyl-CoA + O2 => (2E,5Z,8Z,11Z)-tetradecatetraenoyl-CoA + H2O2 [RHEA:84731]
  a medium-chain 2,3-saturated fatty acyl-CoA + O2 => a medium-chain (2E)-enoyl-CoA + H2O2 [RHEA:78855]
  dodecanoyl-CoA + O2 => (2E)-dodecenoyl-CoA + H2O2 [RHEA:40171]
  decanoyl-CoA + O2 => (2E)-decenoyl-CoA + H2O2 [RHEA:40179]
  octanoyl-CoA + O2 => (2E)-octenoyl-CoA + H2O2 [RHEA:40175]
  hexanoyl-CoA + O2 => (2E)-hexenoyl-CoA + H2O2 [RHEA:40311]
  hexadecanedioyl-CoA + O2 => (2E)-hexadecenedioyl-CoA + H2O2 [RHEA:40275]
  glutaryl-CoA + O2 => (2E)-glutaconyl-CoA + H2O2 [RHEA:40315]
  Cofactors: FAD
  Location: Peroxisome
